ammonium transport

Organism: Arabidopsis thaliana
Source: AraCyc 15.0

Steps:
1. ammonium [out] => ammonium [in] (RXN-9615; location: extracellular space to cytosol)
   enzyme: ammonium transporter, encoded by AMT1.3 (AT3G24300.1), AMT1.1 (AT4G13510.1); evidence: experimental, PMID 17026539
   enzyme: ammonium transporter, encoded by AT3G24290.1; evidence: computational

Genes (3): AMT1;3, AMT1;1, AMT1;5

Identifier: PWY-5986
Pathway class: Nitrogen Compound Metabolism; Transport
Evidence: experimental
References: PMID 17026539

Summary:
Ammonium transport is necessary to transport ammonium from the soil into the root plasma. They play a role in making available ammonium for several metabolic processes, like the conversion of glycine to serine in the photorespiratory nitrogen cycle, deamination of pheylalanine, and degradation of amino acids. The protonated form of ammonium is the one that is available from the soil. It is common in the cytosol, mitochondria, vacoules and in the phloem and xylem of plants. 

Physiological studies have shown that there are two types of ammonium transporters, HAT and LAT i.e high and low affinity transporters in plants [PMID 1261225]. The expression of these transporters in shoots and roots indicate that they could be involved in intracellular transport within the plant in addition to transporting ammonium from the soil across the root plasma membrane [PMID 14701935]. These are transmembrane proteins belonging to ammonium transporter/methylamine permease/rhesus (AMT/MEP/Rh) protein family, present in all organisms [PMID 17026539].
